Biosynthesis of Epoxinnamide in Streptomyces sp. OID44

Organism: Streptomyces sp. OID44 (NCBI taxon 1931)
Biosynthetic class: NRPS, Type I (thioesterases epc31 (Type II); release by macrolactamization (The thioesterase domain was proposed as a bifunctional enzyme, which catalyzes both epimerization and macrocyclization.) [doi:10.3390/md20070455])
Locus: ON243978.2. Evidence linking the locus to the compound: Correlation of genomic and metabolomic data [doi:10.3390/md20070455]
Annotation: completeness unknown, quality questionable.

Compounds
- Epoxinnamide: C62H79N11O20, 1297.5503 Da; SMILES CC(C[C@@H](NC([C@H]1N(C([C@@H](NC(CNC([C@H]([C@H](O)C)NC([C@H](C2=CC=C(C=C2)OC3=CC4=CC=C3O)NC5=O)=O)=O)=O)[C@@H](O)C(C)C)=O)CCC1)=O)C(N[C@@H](O)C(N[C@H]([C@H]4O)C(N[C@H](CC(N)=O)C(O[C@H](C)[C@@H]5NC(/C=C/C6=C([C@@H]7O[C@H]7C)C=CC=C6)=O)=O)=O)=O)=O)C; bioactivity: Other; structure evidence: Mass spectrometry [doi:10.3390/md20070455]; NMR [doi:10.3390/md20070455]; Other (Genomic analysis) [doi:10.3390/md20070455]

References: doi:10.3390/md20070455